TIFAB (Homo sapiens): relations recorded in Comparative Toxicogenomics Database
Pathway Commons computed the links between genes from records about chemicals. Many just mean that two genes share a chemical or a treatment in the cited papers.

TIFAB is affected by CGP 52608 [PMID 28238834]; benzo[a]pyrene [PMID 27901495]; malathion [PMID 37047231]; nickel atom [PMID 25583101]; ozone [PMID 35430440]; protein kinase inhibitor [PMID 28003376].
TIFAB is in a complex with RORA.